# Methylarbutin
KEGG compound C17599

## Properties
* Formula: C13H18O7
* Exact mass: 286.1053
* Mol weight: 286.28

## Cross-references
* CAS: 6032-32-2
* PubChem: 96023944
* KNApSAcK: C00029538
* NIKKAJI: J8.335F
